Histone modification readers regulate the DNA damage repair pathway
How histone modifications influence cellular radiosensitivity: Pharmaceutically targeting epigenetic regulators as a promising avenue to overcome radioresistance. Jiawei Song, et al. Acta Pharm Sin B. 2025 Dec;15(12). PMC12750181, F4

Histone modification readers regulate the DNA damage repair pathway. Histone modification readers regulate the NHEJ and HR DNA damage repair pathways. As outlined, BRD proteins regulate Ku loading by binding Ku 70 and Ku 80, end resection by interaction with CtIP, and recruitment of HR elements through interplay with Rad51 and RPA. BRD protein, bromodomain protein; CtIP, c-terminal binding protein; DNA-PKcs, DNA-dependent protein kinase catalytic subunit; NHEJ, non-homologous end joining; HRR, homologous recombination repair

Possible Homo sapiens genes, matched automatically to the figure's text: BRD4, HDAC1, HDAC4, RAD51
